MIBiG BGC0001450: macrophorin A, 4'-oxomacrophorin A, 4'-oxomacrophorin D, 4'-oxomacrophorin E

Organism: Penicillium terrestre (NCBI taxon 374132)
Biosynthetic class: terpene, Sesquiterpene (prenyltransferases mf989998; synthases mf990004); PKS
Locus: MF989995.1. Evidence linking the locus to the compound: Gene expression correlated with compound production; Heterologous expression; Knock-out studies; Enzymatic assays
Annotation: completeness complete, quality questionable, entry retired (Reference sequence contains only a single gene).

This cluster is responsible for the biosynthesis of meroterpenoid macrophorins. The membrane-bound terpene cyclase, MacJ, was characterized to catalyze the cyclization of meroterpenoids via direct protonation of the terminal olefin in the linear isoprenoid chain.

Compounds
- macrophorin A: C22H32O4, 360.2301 Da; SMILES CC1(CCCC2(C1CCC(=C)C2CC34C(O3)C(C(=CC4=O)CO)O)C)C; bioactivity: antibacterial; structure evidence: NMR; Mass spectrometry; database ids pubchem:14526957
- 4'-oxomacrophorin A: C22H30O4, 358.2144 Da; SMILES [H][C@@]12CCC(=C)[C@H](C[C@@]34O[C@@H]3C(=O)C(CO)=CC4=O)[C@@]1(C)CCCC2(C)C; database ids npatlas:NPA014543
- 4'-oxomacrophorin D: C28H38O8, 502.2567 Da; SMILES [H][C@@]12CCC(=C)[C@H](C[C@@]34O[C@@H]3C(=O)C(COC(=O)CC(C)(O)CC(O)=O)=CC4=O)[C@@]1(C)CCCC2(C)C; bioactivity: immunomodulatory; structure evidence: NMR; Mass spectrometry; database ids npatlas:NPA02415, chemspider:9180817
- 4'-oxomacrophorin E: C25H32O7, 444.2148 Da; SMILES C=C1CC[C@@]2([H])C(C)(C)CCC[C@]2(C)[C@H]1C[C@@]34[C@H](O4)C(C(COC(CC(O)=O)=O)=CC3=O)=O; structure evidence: NMR; Mass spectrometry

Assembly line
Module 1 on AVK70100 (PKS modular): ketosynthase - acyltransferase - dehydratase - ketoreductase - ACP. iterative

References: PMID 28926261, doi:10.1021/np010152n, doi:10.1080/00021369.1983.10865611